EC 2.3.1.119: icosanoyl-CoA synthase (BRENDA)
Class: Transferases > Acyltransferases > Transferring groups other than aminoacyl groups
deleted, Now covered by EC 2.3.1.199, very-long-chain 3-oxoacyl-CoA synthase, EC 1.1.1.330, very-long-chain 3-oxoacyl-CoA reductase, EC 4.2.1.134, very-long-chain (3R)-3-hydroxyacyl-CoA dehydratase, and EC 1.3.1.193, very-long-chain enoyl-CoA reductase